Purine metabolism pathway
The hitchhiker’s guide to feline xanthinuria. Michelle M Kim, et al. J Feline Med Surg. 2026 Mar;28(3). PMC13018673, F1

The purine metabolism pathway. The de novo pathway (blue) involves 10 steps to convert phosphoribosylpyrophosphate (PRPP) into inosine monophosphate (IMP). The enzymes involved in this pathway include phosphoribosylpyrophosphate amidotransferase (PPAT), glycinamide ribonucleotide synthetase (GARS), glycinamide ribonucleotide transformylase (GAR Tfase), formylglycinamidine ribonucleotide synthetase (FGAMS), aminoimidazole ribonucleotide synthetase (AIRS), carboxyaminoimidazole ribonucleotide synthetase (CAIRS), succinyl aminoimidazole carboxamide ribonucleotide synthetase (SAICARS), adenylosuccinate lyase (ADSL), 5-amino-4-imidazolecarboxamide ribonucleotide transformylase (AICAR Tfase) and inosine monophosphate cyclohydrolase (IMPCH). The purine salvage pathway (yellow) can also regenerate IMP by recycling partially degraded purine bases and metabolites (adenine, guanine and hypoxanthine). In the downstream catabolic pathway, IMP is further degraded into hypoxanthine. Xanthine oxidoreductase (XOR) catalyses the conversion of hypoxanthine to xanthine and xanthine into uric acid (green). Uric acid is the terminal product of purine metabolism in humans and higher primates but can be further oxidised into allantoin via urate oxidase enzyme in other mammals. ADSS = adenylosuccinate synthetase; AICAR = 5-amino-4-imidazolecarboxamide ribonucleotide; AIR = aminoimidazole ribonucleotide; AMP = adenosine monophosphate; AMPD = adenosine monophosphate deaminase; AMPS = adenylosuccinate monophosphate; APRT = adenine phosphorybosyltransferase; CAIR = carboxyaminoimidazole ribonucleotide; FAICAR = formylaminoimidazole-4-carboxamide ribonucleotide; FGAM = formylglycinamidine ribonucleotide; FGAR = formylglycinamide ribonucleotide; GAR = glycinaminde ribonucleotide; GMP = guanosine monophosphate; GMPR = guanosine monophosphate reductase; GMPS = guanosine monophosphate synthetase; HPRT = hypoxanthine phosphorybosyltransferase; IMPDH = inosine monophosphate dehydrogenase; PRA = ribosylamine-5-phosphate; SAICAR = succinyl aminoimidazole carboxamide ribonucleotide; XMP = xanthosine monophosphate

Possible Homo sapiens genes, matched automatically to the figure's text: PPAT, ADSL, AIR, GMPS, GMPR
